cat (ZFIN:ZDB-GENE-000210-20)
Organism: Danio rerio
Type: Gene Ontology causal activity model

Annotated activities:
- cat acts causally upstream of or within response to copper ion [PMID 17855494]